# SLC29A3 mutation
KEGG variant 55315v1, Homo sapiens
Type: Loss of function
Gene: SLC29A3  equilibrative nucleoside transporter 3 isoform a

Variations
  mutations; OmimVar: 612373

Networks
  Lysosome (nt06551)

Diseases
  H syndrome (H00815)

References
  Molho-Pessach V et al. The H syndrome is caused by mutations in the nucleoside transporter hENT3. Am J Hum Genet 83:529-34 (2008) PMID:18940313
